MNXR162092: Phospholipase D (22:6(4Z,7Z,10Z,13Z,16Z,19Z)/18:3(9Z,12Z,15Z)) (phosphatidylcholine)

Reaction: 1-4,7,10,13,16,19-docosahexaenoyl-2-9,12,15-octadecatrienoyl-sn-glycerol-3-phosphate (MNXM1093589) + choline (MNXM90) = Phosphatidylcholine(22:6(4Z,7Z,10Z,13Z,16Z,19Z)/18:3(9Z,12Z,15Z)) (MNXM1093815) + H2O (WATER)
Not balanced or not checked.
Compounds:
- 1-4,7,10,13,16,19-docosahexaenoyl-2-9,12,15-octadecatrienoyl-sn-glycerol-3-phosphate (MNXM1093589; biggM:pa226n3183n3)
- choline (MNXM90; chebi:15354), C5H14NO, charge 1, SMILES C[N+](C)(C)CCO
- Phosphatidylcholine(22:6(4Z,7Z,10Z,13Z,16Z,19Z)/18:3(9Z,12Z,15Z)) (MNXM1093815; biggM:pc226n3183n3)
- H2O (WATER; mnx:WATER), H2O, charge 0, SMILES [H]O[H]

The same reaction in each source database:
- BiGG PLDPC_DHA_ALNA_c (Phospholipase D (22:6(4Z,7Z,10Z,13Z,16Z,19Z)/18:3(9Z,12Z,15Z)) (phosphatidylcholine)): Choline C5H14NO + H+ + 1-4,7,10,13,16,19-docosahexaenoyl-2-9,12,15-octadecatrienoyl-sn-glycerol-3-phosphate = H2O H2O + Phosphatidylcholine(22:6(4Z,7Z,10Z,13Z,16Z,19Z)/18:3(9Z,12Z,15Z))
